Kinetic measurements of one enzymatic reaction
Arabidopsis thaliana: carbonate dehydratase (EC 4.2.1.1). Source: Kinetic characterization of wild-type and proton transfer-impaired variants of beta-carbonic anhydrase from Arabidopsis thaliana (PMID 12147257).
  reverse direction; rate law pH dependence; recombinant; 25 °C; kcat/Km(CO2) 6.8e+07 ± 1.1e+07 M^-1 s^-1, kcat 1.81e+05 ± 6000 s^-1, kcat 3.2e+05 ± 2e+04 s^-1, pKa 8.8 ± 0.3, concentration(unknown compound) 1e-07 to 2e-07 M, kcat 1.41e+05 ± 3.2e+04 s^-1, pKa 6 ± 0.8
  reverse direction
  reverse direction; activated by Imidazole; rate law Hyperbolic activation; recombinant; pH 7, 25 °C; concentration(unknown compound) 1e-07 to 4e-07 M, concentration(CO2) 0.00845 M, kcat 9.4e+04 ± 4000 s^-1, kcat 5.5e+04 ± 2000 s^-1, concentration(Imidazole) 0 to 0.02 M, Kd(Imidazole) 0.003 ± 0.001 M
  reverse direction; activated by Imidazole
Arabidopsis thaliana: carbonate dehydratase (EC 4.2.1.1). Source: Examination of the role of Gln-158 in the mechanism of CO(2) hydration catalyzed by beta-carbonic anhydrase from Arabidopsis thaliana (PMID 15081890).
  reverse direction
  values for mutant Q158A, pH 8.0, 25.0 °C: kcat(CO2) 1.39e+05 s^-1, kcat/Km(CO2) 2.3e+07 M^-1 s^-1
Candida albicans: carbonate dehydratase (EC 4.2.1.1), NCE103 (Q5AJ71). Source: Carbonic anhydrase activators: activation of the beta-carbonic anhydrases from the pathogenic fungi Candida albicans and Cryptococcus neoformans with amines and amino acids (PMID 20061162).
  reverse direction; rate law Michaelis-Menten; recombinant; 25 °C; concentration(CO2) 0.0017 to 0.017 M, Km(CO2) 0.0082 M, kcat 8e+05 s^-1
  reverse direction; activated by Histamine; rate law Activation; recombinant; 25 °C; concentration(CO2) 0.0017 to 0.017 M, Km(CO2) 0.0082 M, kcat 2.01e+06 s^-1, concentration(Histamine) 1e-09 to 0.001 M, Activation constant(Histamine) 1.84e-05 M
  reverse direction; activated by L-Histidine; rate law Activation; recombinant; 25 °C; concentration(CO2) 0.0017 to 0.017 M, Activation constant(L-Histidine) 2.41e-05 M
  reverse direction; activated by D-Histidine; rate law Activation; recombinant; 25 °C; Activation constant(D-Histidine) 1.95e-05 M, concentration(CO2) 0.0017 to 0.017 M
  reverse direction; activated by L-Phenylalanine; rate law Activation; recombinant; 25 °C; Activation constant(L-Phenylalanine) 1.55e-05 M, concentration(CO2) 0.0017 to 0.017 M
  reverse direction; activated by D-Phenylalanine; rate law Activation; recombinant; 25 °C; concentration(CO2) 0.0017 to 0.017 M, Activation constant(D-Phenylalanine) 8.4e-06 M
  reverse direction; activated by L-Dopa; rate law Activation; recombinant; 25 °C; Activation constant(L-Dopa) 9.6e-07 M, concentration(CO2) 0.0017 to 0.017 M
  reverse direction; activated by D-Dopa; rate law Activation; recombinant; 25 °C; Activation constant(D-Dopa) 2.5e-06 M, concentration(CO2) 0.0017 to 0.017 M
  reverse direction; activated by L-Tryptophan; rate law Activation; recombinant; 25 °C; concentration(CO2) 0.0017 to 0.017 M, Activation constant(L-Tryptophan) 1.92e-05 M
  reverse direction; activated by D-Tryptophan; rate law Activation; recombinant; 25 °C; Activation constant(D-Tryptophan) 4.3e-05 M, concentration(CO2) 0.0017 to 0.017 M
  reverse direction; activated by L-Tyrosine; rate law Activation; recombinant; 25 °C; Activation constant(L-Tyrosine) 4.61e-05 M, concentration(CO2) 0.0017 to 0.017 M
  reverse direction; activated by p-Aminophenylalanine; rate law Activation; recombinant; 25 °C; Activation constant(p-Aminophenylalanine) 2.37e-05 M, concentration(CO2) 0.0017 to 0.017 M
  reverse direction; activated by Histamine; rate law Activation; recombinant; 25 °C; concentration(CO2) 0.0017 to 0.017 M, Activation constant(Histamine) 1.84e-05 M
  reverse direction; activated by Dopamine; rate law Activation; recombinant; 25 °C; Activation constant(Dopamine) 1.85e-05 M, concentration(CO2) 0.0017 to 0.017 M
  reverse direction; activated by Serotonin; rate law Activation; recombinant; 25 °C; concentration(CO2) 0.0017 to 0.017 M, Activation constant(Serotonin) 2.86e-05 M
  reverse direction; activated by 2-Aminomethylpyridine; rate law Activation; recombinant; 25 °C; concentration(CO2) 0.0017 to 0.017 M, Activation constant(2-Aminomethylpyridine) 2.91e-05 M
  reverse direction; activated by 2-(2-Aminoethyl)pyridine; rate law Activation; recombinant; 25 °C; concentration(CO2) 0.0017 to 0.017 M, Activation constant(2-(2-Aminoethyl)pyridine) 3.02e-05 M
  reverse direction; activated by N-(2-Aminoethyl)piperazine; rate law Activation; recombinant; 25 °C; concentration(CO2) 0.0017 to 0.017 M, Activation constant(N-(2-Aminoethyl)piperazine) 1.73e-05 M
  reverse direction; activated by 4-(2-Aminoethyl)morpholine; rate law Activation; recombinant; 25 °C; Activation constant(4-(2-Aminoethyl)morpholine) 2.54e-05 M, concentration(CO2) 0.0017 to 0.017 M
  reverse direction; activated by L-Adrenaline; rate law Activation; recombinant; 25 °C; Activation constant(L-Adrenaline) 1.32e-05 M, concentration(CO2) 0.0017 to 0.017 M
Cryptococcus neoformans: carbonate dehydratase (EC 4.2.1.1), CAN2 (Q3I4V7). Source: Carbonic anhydrase activators: activation of the beta-carbonic anhydrases from the pathogenic fungi Candida albicans and Cryptococcus neoformans with amines and amino acids (PMID 20061162).
  reverse direction; rate law Michaelis-Menten; recombinant; 25 °C; concentration(CO2) 0.0017 to 0.017 M, Km(CO2) 0.009 M, kcat 3.9e+05 s^-1
  reverse direction; activated by Histamine; rate law Activation; recombinant; 25 °C; concentration(Histamine) 1e-09 to 0.001 M, Activation constant(Histamine) 3.32e-05 M, concentration(CO2) 0.0017 to 0.017 M, Km(CO2) 0.009 M, kcat 6.8e+05 s^-1
  reverse direction; activated by L-Histidine; rate law Activation; recombinant; 25 °C; Activation constant(L-Histidine) 4.5e-05 M, concentration(CO2) 0.0017 to 0.017 M
  reverse direction; activated by D-Histidine; rate law Activation; recombinant; 25 °C; concentration(CO2) 0.0017 to 0.017 M, Activation constant(D-Histidine) 4.72e-05 M
  reverse direction; activated by L-Phenylalanine; rate law Activation; recombinant; 25 °C; concentration(CO2) 0.0017 to 0.017 M, Activation constant(L-Phenylalanine) 4.41e-05 M
  reverse direction; activated by D-Phenylalanine; rate law Activation; recombinant; 25 °C; Activation constant(D-Phenylalanine) 4.52e-05 M, concentration(CO2) 0.0017 to 0.017 M
  reverse direction; activated by L-Dopa; rate law Activation; recombinant; 25 °C; Activation constant(L-Dopa) 4.33e-05 M, concentration(CO2) 0.0017 to 0.017 M
  reverse direction; activated by D-Dopa; rate law Activation; recombinant; 25 °C; Activation constant(D-Dopa) 3.51e-05 M, concentration(CO2) 0.0017 to 0.017 M
  reverse direction; activated by L-Tryptophan; rate law Activation; recombinant; 25 °C; concentration(CO2) 0.0017 to 0.017 M, Activation constant(L-Tryptophan) 2.87e-05 M
  reverse direction; activated by D-Tryptophan; rate law Activation; recombinant; 25 °C; Activation constant(D-Tryptophan) 4.21e-05 M, concentration(CO2) 0.0017 to 0.017 M
  reverse direction; activated by L-Tyrosine; rate law Activation; recombinant; 25 °C; Activation constant(L-Tyrosine) 2.95e-05 M, concentration(CO2) 0.0017 to 0.017 M
  reverse direction; activated by p-Aminophenylalanine; rate law Activation; recombinant; 25 °C; Activation constant(p-Aminophenylalanine) 3.04e-05 M, concentration(CO2) 0.0017 to 0.017 M
  reverse direction; activated by Histamine; rate law Activation; recombinant; 25 °C; concentration(CO2) 0.0017 to 0.017 M, Activation constant(Histamine) 3.32e-05 M
  reverse direction; activated by Dopamine; rate law Activation; recombinant; 25 °C; concentration(CO2) 0.0017 to 0.017 M, Activation constant(Dopamine) 3.46e-05 M
  reverse direction; activated by Serotonin; rate law Activation; recombinant; 25 °C; concentration(CO2) 0.0017 to 0.017 M, Activation constant(Serotonin) 4.67e-05 M
  reverse direction; activated by 2-Aminomethylpyridine; rate law Activation; recombinant; 25 °C; concentration(CO2) 0.0017 to 0.017 M, Activation constant(2-Aminomethylpyridine) 4.7e-05 M
  reverse direction; activated by 2-(2-Aminoethyl)pyridine; rate law Activation; recombinant; 25 °C; Activation constant(2-(2-Aminoethyl)pyridine) 4.63e-05 M, concentration(CO2) 0.0017 to 0.017 M
  reverse direction; activated by N-(2-Aminoethyl)piperazine; rate law Activation; recombinant; 25 °C; Activation constant(N-(2-Aminoethyl)piperazine) 4.49e-05 M, concentration(CO2) 0.0017 to 0.017 M
  reverse direction; activated by 4-(2-Aminoethyl)morpholine; rate law Activation; recombinant; 25 °C; concentration(CO2) 0.0017 to 0.017 M, Activation constant(4-(2-Aminoethyl)morpholine) 4.01e-05 M
  reverse direction; activated by L-Adrenaline; rate law Activation; recombinant; 25 °C; concentration(CO2) 0.0017 to 0.017 M, Activation constant(L-Adrenaline) 3.28e-05 M
Homo sapiens: carbonate dehydratase (EC 4.2.1.1), CA1 (P00915). Source: Carbonic anhydrase activators. Activation of isozymes I, II, IV, VA, VII, and XIV with l- and d-histidine and crystallographic analysis of their adducts with isoform II: engineering proton-transfer processes within the active site of an enzyme (PMID 16807956).
  reverse direction; recombinant; pH 7.5, 25 °C; concentration(CO2) 0.0017 to 0.017 M, kcat 2e+05 s^-1
  reverse direction; activated by L-Histidine; recombinant; pH 7.5, 25 °C; concentration(L-Histidine) 1e-05 M, concentration(CO2) 0.0017 to 0.017 M, kcat 1.34e+06 s^-1, Activation constant(L-Histidine) 3e-08 M
  reverse direction; activated by D-Histidine; recombinant; pH 7.5, 25 °C; concentration(CO2) 0.0017 to 0.017 M, kcat 9.1e+05 s^-1, concentration(D-Histidine) 1e-05 M, Activation constant(D-Histidine) 9e-08 M
Homo sapiens: carbonate dehydratase (EC 4.2.1.1), CA2 (P00918). Source: Carbonic anhydrase activators. Activation of isozymes I, II, IV, VA, VII, and XIV with l- and d-histidine and crystallographic analysis of their adducts with isoform II: engineering proton-transfer processes within the active site of an enzyme (PMID 16807956).
  reverse direction; activated by D-Histidine; recombinant; pH 7.5, 25 °C; concentration(CO2) 0.0017 to 0.017 M, kcat 2.7e+06 s^-1, concentration(D-Histidine) 1e-05 M, Activation constant(D-Histidine) 4.35e-05 M
  reverse direction; activated by L-Histidine; recombinant; pH 7.5, 25 °C; Activation constant(L-Histidine) 1.09e-05 M, concentration(CO2) 0.0017 to 0.017 M, kcat 4.3e+06 s^-1, concentration(L-Histidine) 1e-05 M
  reverse direction; recombinant; pH 7.5, 25 °C; kcat 1.4e+06 s^-1, concentration(CO2) 0.0017 to 0.017 M
Homo sapiens: carbonate dehydratase (EC 4.2.1.1), CA2 (P00918). Source: Role of hydrophilic residues in proton transfer during catalysis by human carbonic anhydrase II (PMID 18942852).
  reverse direction
  values for wildtype: kcat/Km(CO2) 1.2e+08 M^-1 s^-1
  values for mutant N62T: kcat/Km(CO2) 6.9e+07 M^-1 s^-1
  values for mutant N62D: kcat/Km(CO2) 5.3e+07 M^-1 s^-1
  values for mutant N62A: kcat/Km(CO2) 8.1e+07 M^-1 s^-1
  values for mutant N62V: kcat/Km(CO2) 8.3e+07 M^-1 s^-1
Homo sapiens: carbonate dehydratase (EC 4.2.1.1), CA2 (P00918). Source: Structure-assisted redesign of a protein-zinc-binding site with femtomolar affinity (PMID 7761440).
  reverse direction; cofactor Zn2+
  values for mutant T199D, pH 9.0: kcat/Km(CO2) 4e+04 M^-1 s^-1
  values for mutant T199E, pH 9.0: kcat/Km(CO2) 4e+04 M^-1 s^-1
  values for mutant T199H, pH 9.0: kcat/Km(CO2) 2.4e+04 M^-1 s^-1
  values for mutant T199H, pH 8.0: kcat/Km(CO2) 5100 M^-1 s^-1
Homo sapiens: carbonate dehydratase (EC 4.2.1.1), CA4 (P22748). Source: Carbonic anhydrase activators. Activation of isozymes I, II, IV, VA, VII, and XIV with l- and d-histidine and crystallographic analysis of their adducts with isoform II: engineering proton-transfer processes within the active site of an enzyme (PMID 16807956).
  reverse direction; recombinant; pH 7.5, 25 °C; concentration(CO2) 0.0017 to 0.017 M, kcat 1.2e+06 s^-1
  reverse direction; activated by L-Histidine; recombinant; pH 7.5, 25 °C; Activation constant(L-Histidine) 7.3e-06 M, concentration(L-Histidine) 1e-05 M, concentration(CO2) 0.0017 to 0.017 M, kcat 4.3e+06 s^-1
  reverse direction; activated by D-Histidine; recombinant; pH 7.5, 25 °C; kcat 3.8e+06 s^-1, concentration(CO2) 0.0017 to 0.017 M, Activation constant(D-Histidine) 1.23e-05 M, concentration(D-Histidine) 1e-05 M
Homo sapiens: carbonate dehydratase (EC 4.2.1.1), CA5A (P35218). Source: Carbonic anhydrase activators. Activation of isozymes I, II, IV, VA, VII, and XIV with l- and d-histidine and crystallographic analysis of their adducts with isoform II: engineering proton-transfer processes within the active site of an enzyme (PMID 16807956).
  reverse direction; activated by D-Histidine; recombinant; pH 7.5, 25 °C; kcat 1.2e+06 s^-1, concentration(CO2) 0.0017 to 0.017 M, Activation constant(D-Histidine) 1.2e-07 M, concentration(D-Histidine) 1e-05 M
  reverse direction; activated by L-Histidine; recombinant; pH 7.5, 25 °C; Activation constant(L-Histidine) 1.34e-06 M, concentration(L-Histidine) 1e-05 M, kcat 9.8e+05 s^-1, concentration(CO2) 0.0017 to 0.017 M
  reverse direction; recombinant; pH 7.5, 25 °C; kcat 2.9e+05 s^-1, concentration(CO2) 0.0017 to 0.017 M
Homo sapiens: carbonate dehydratase (EC 4.2.1.1), CA7 (P43166). Source: Carbonic anhydrase activators. Activation of isozymes I, II, IV, VA, VII, and XIV with l- and d-histidine and crystallographic analysis of their adducts with isoform II: engineering proton-transfer processes within the active site of an enzyme (PMID 16807956).
  reverse direction; recombinant; pH 7.5, 25 °C; kcat 9.5e+05 s^-1, concentration(CO2) 0.0017 to 0.017 M
  reverse direction; activated by L-Histidine; recombinant; pH 7.5, 25 °C; kcat 1.67e+06 s^-1, concentration(CO2) 0.0017 to 0.017 M, Activation constant(L-Histidine) 9.2e-07 M, concentration(L-Histidine) 1e-05 M
  reverse direction; activated by D-Histidine; recombinant; pH 7.5, 25 °C; Activation constant(D-Histidine) 7.1e-07 M, kcat 1.54e+06 s^-1, concentration(CO2) 0.0017 to 0.017 M, concentration(D-Histidine) 1e-05 M
Homo sapiens: carbonate dehydratase (EC 4.2.1.1), CA13 (Q8N1Q1). Source: Recent advances in research on the most novel carbonic anhydrases, CA XIII and XV (PMID 18336313).
  reverse direction; rate law Michaelis-Menten; recombinant; 20 °C; concentration(CO2) 0.0017 to 0.017 M, kcat 1.5e+05 s^-1, Km(CO2) 0.0138 M, kcat/Km(CO2) 1.1e+07 M^-1 s^-1
  reverse direction; inhibited by Acetazolamide; rate law Inhibition; recombinant; 20 °C; Ki(Acetazolamide) 1.6e-08 M
Homo sapiens: carbonate dehydratase (EC 4.2.1.1), CA14 (Q9ULX7). Source: Carbonic anhydrase activators. Activation of isozymes I, II, IV, VA, VII, and XIV with l- and d-histidine and crystallographic analysis of their adducts with isoform II: engineering proton-transfer processes within the active site of an enzyme (PMID 16807956).
  reverse direction; activated by D-Histidine; recombinant; pH 7.5, 25 °C; kcat 8.5e+05 s^-1, concentration(D-Histidine) 1e-05 M, concentration(CO2) 0.0017 to 0.017 M, Activation constant(D-Histidine) 2.37e-06 M
  reverse direction; activated by L-Histidine; recombinant; pH 7.5, 25 °C; kcat 1.14e+06 s^-1, Activation constant(L-Histidine) 9e-07 M, concentration(CO2) 0.0017 to 0.017 M, concentration(L-Histidine) 1e-05 M
  reverse direction; recombinant; pH 7.5, 25 °C; concentration(CO2) 0.0017 to 0.017 M, kcat 3.1e+05 s^-1
Mus musculus: carbonate dehydratase (EC 4.2.1.1), Ca15 (Q99N23). Source: Recent advances in research on the most novel carbonic anhydrases, CA XIII and XV (PMID 18336313).
  reverse direction; rate law Michaelis-Menten; recombinant; 20 °C; Km(CO2) 0.0142 M, kcat/Km(CO2) 3.3e+07 M^-1 s^-1, kcat 4.7e+05 s^-1, concentration(CO2) 0.0017 to 0.017 M
  reverse direction; inhibited by Acetazolamide; rate law Inhibition; recombinant; 20 °C; Ki(Acetazolamide) 7.2e-08 M
Spinacia oleracea: carbonate dehydratase (EC 4.2.1.1), P16016. Source: Plant carbonic anhydrase. Properties and carbon dioxide hydration kinetics (PMID 4210017).
  reverse direction; tissue leaf; rate law Michaelis-Menten; pH 6.25, 25 °C; kcat 5.8e+04 s^-1, concentration(unknown compound) 4.32e-08 M, Vmax 0.0025 M s^-1, Km(CO2) 0.0179 M
  reverse direction; tissue leaf; rate law Michaelis-Menten; pH 6.46, 25 °C; Km(CO2) 0.0093 M, Vmax 0.0025 M s^-1, kcat 5.9e+04 s^-1, concentration(unknown compound) 4.32e-08 M
  reverse direction; tissue leaf; rate law Michaelis-Menten; pH 6.67, 25 °C; kcat 8.3e+04 s^-1, Km(CO2) 0.0076 M, Vmax 0.0035 M s^-1, concentration(unknown compound) 4.32e-08 M
  reverse direction; tissue leaf; rate law Michaelis-Menten; pH 6.87, 25 °C; concentration(unknown compound) 4.32e-08 M, Vmax 0.0033 M s^-1, Km(CO2) 0.0037 M, kcat 7.7e+04 s^-1
  reverse direction; tissue leaf; rate law Michaelis-Menten; pH 7, 25 °C; Km(CO2) 0.0041 M, concentration(unknown compound) 4.32e-08 M, Vmax 0.0037 M s^-1, kcat 1.09e+05 s^-1
  reverse direction; tissue leaf; rate law Michaelis-Menten; pH 7.25, 25 °C; Vmax 0.0058 M s^-1, concentration(unknown compound) 4.32e-08 M, Km(CO2) 0.0016 M, kcat 1.35e+05 s^-1
  reverse direction; tissue leaf; rate law Michaelis-Menten; pH 7.43, 25 °C; kcat 1.69e+05 s^-1, concentration(unknown compound) 4.32e-08 M, Km(CO2) 0.0018 M, Vmax 0.0073 M s^-1
  reverse direction; tissue leaf; rate law Michaelis-Menten; pH 7.76, 25 °C; Vmax 0.0127 M s^-1, concentration(unknown compound) 4.32e-08 M, Km(CO2) 0.0024 M, kcat 2.86e+05 s^-1
  reverse direction; tissue leaf; rate law Michaelis-Menten; pH 7.96, 25 °C; Km(CO2) 0.0021 M, concentration(unknown compound) 4.32e-08 M, Vmax 0.0184 M s^-1, kcat 3.86e+05 s^-1
  reverse direction; tissue leaf; rate law Michaelis-Menten; pH 8.17, 25 °C; concentration(unknown compound) 4.32e-08 M, kcat 3.84e+05 s^-1, Vmax 0.0166 M s^-1, Km(CO2) 0.001 M
  reverse direction; tissue leaf; rate law Michaelis-Menten; pH 8.39, 25 °C; Vmax 0.0188 M s^-1, Km(CO2) 0.001 M, kcat 4.37e+05 s^-1, concentration(unknown compound) 4.32e-08 M
  reverse direction; tissue leaf; rate law Michaelis-Menten; pH 8.7, 25 °C; concentration(unknown compound) 4.32e-08 M, kcat 4.26e+05 s^-1, Km(CO2) 0.0017 M, Vmax 0.0184 M s^-1
  reverse direction; tissue leaf; rate law Michaelis-Menten; pH 8.88, 25 °C; Vmax 0.0206 M s^-1, concentration(unknown compound) 4.32e-08 M, kcat 4.77e+05 s^-1, Km(CO2) 0.0015 M
  reverse direction; tissue leaf; rate law Michaelis-Menten; pH 9.03, 25 °C; kcat 5.32e+05 s^-1, Km(CO2) 0.0012 M, concentration(unknown compound) 4.32e-08 M, Vmax 0.023 M s^-1
  reverse direction; tissue leaf; rate law Michaelis-Menten; pH 6.26, 25 °C; kcat 1.05e+05 s^-1, concentration(unknown compound) 4.32e-08 M, Km(CO2) 0.0244 M
  reverse direction; tissue leaf; rate law Michaelis-Menten; pH 6.26, 25 °C; kcat 8.7e+04 s^-1, Km(CO2) 0.0171 M, concentration(unknown compound) 4.32e-08 M
  reverse direction; tissue leaf; rate law Michaelis-Menten; pH 6.26, 25 °C; Km(CO2) 0.0106 M, concentration(unknown compound) 4.32e-08 M, kcat 4.5e+04 s^-1
  reverse direction; tissue leaf; rate law Michaelis-Menten; pH 6.62, 25 °C; Km(CO2) 0.0087 M, kcat 1.12e+05 s^-1, concentration(unknown compound) 4.32e-08 M
  reverse direction; tissue leaf; rate law Michaelis-Menten; pH 6.62, 25 °C; kcat 6.1e+04 s^-1, Km(CO2) 0.0055 M, concentration(unknown compound) 4.32e-08 M
  reverse direction; tissue leaf; rate law Michaelis-Menten; pH 6.74, 25 °C; kcat 7.1e+04 s^-1, concentration(unknown compound) 4.32e-08 M, Km(CO2) 0.0121 M
  reverse direction; tissue leaf; rate law Michaelis-Menten; pH 6.74, 25 °C; Km(CO2) 0.0079 M, kcat 6.2e+04 s^-1, concentration(unknown compound) 4.32e-08 M
  reverse direction; tissue leaf; rate law Michaelis-Menten; pH 7.11, 25 °C; concentration(unknown compound) 4.32e-08 M, Km(CO2) 0.0078 M, kcat 1e+05 s^-1
  reverse direction; tissue leaf; rate law Michaelis-Menten; pH 7.11, 25 °C; Km(CO2) 0.0048 M, concentration(unknown compound) 4.32e-08 M, kcat 9.4e+04 s^-1
  reverse direction; tissue leaf; rate law Michaelis-Menten; pH 7.11, 25 °C; Km(CO2) 0.0039 M, kcat 8.5e+04 s^-1, concentration(unknown compound) 4.32e-08 M
  reverse direction; tissue leaf; inhibited by Acetazolamide; rate law Inhibition; pH 6.82, 25 °C; Ki(Acetazolamide) 0.0002 M
  reverse direction; tissue leaf; inhibited by Azide; rate law Inhibition; pH 6.82, 25 °C; Ki(Azide) 3.3e-05 M
  reverse direction; tissue leaf; rate law Michaelis-Menten; pH 6.62, 25 °C; kcat 8.3e+04 s^-1, concentration(unknown compound) 4.32e-08 M, Km(CO2) 0.0076 M
Spinacia oleracea: carbonate dehydratase (EC 4.2.1.1), P16016. Source: Kinetic and structural characterization of spinach carbonic anhydrase (PMID 7947805).
  reverse direction; tissue leaf; inhibited by Ethylsulfonamide; rate law Inhibition; pH 7, 25 °C; concentration(unknown compound) 2e-07 M, Ki(Ethylsulfonamide) 0.052 M
  reverse direction; tissue leaf; inhibited by Sulfate; rate law Inhibition; pH 7, 25 °C; concentration(unknown compound) 2e-07 M, Ki(Sulfate) 0.043 M
  reverse direction; tissue leaf; inhibited by Cl-; rate law Inhibition; pH 7, 25 °C; concentration(unknown compound) 2e-07 M, Ki(Cl-) 0.033 M
  reverse direction; tissue leaf; inhibited by N-Hexylsulfonamide; rate law Inhibition; pH 7, 25 °C; concentration(unknown compound) 2e-07 M, Ki(N-Hexylsulfonamide) 0.016 M
  reverse direction; tissue leaf; inhibited by Methylsulfonamide; rate law Inhibition; pH 7, 25 °C; concentration(unknown compound) 2e-07 M, Ki(Methylsulfonamide) 0.0033 M
  reverse direction; tissue leaf; inhibited by Co2+; rate law Inhibition; pH 7, 25 °C; concentration(unknown compound) 2e-07 M, Ki(Co2+) 0.0017 M
  reverse direction; tissue leaf; inhibited by Zn2+; rate law Inhibition; pH 7, 25 °C; Ki(Zn2+) 0.00027 M, concentration(unknown compound) 2e-07 M
  reverse direction; tissue leaf; inhibited by Nitrate; rate law Inhibition; pH 7, 25 °C; concentration(unknown compound) 2e-07 M, Ki(Nitrate) 0.0002 M
  reverse direction; tissue leaf; inhibited by Thiocyanate; rate law Inhibition; pH 7, 25 °C; Ki(Thiocyanate) 7.5e-05 M, concentration(unknown compound) 2e-07 M
  reverse direction; tissue leaf; inhibited by Azide; rate law Inhibition; pH 7, 25 °C; Ki(Azide) 7.7e-06 M, concentration(unknown compound) 2e-07 M
  reverse direction; tissue leaf; inhibited by Sulfate; rate law Inhibition; pH 7, 25 °C; concentration(Sulfate) 0.067 M, kcat 3.4e+04 ± 0.12 s^-1, concentration(unknown compound) 1.8e-07 M
  forward direction; tissue leaf; inhibited by Sulfate; rate law Inhibition; pH 7, 25 °C; concentration(unknown compound) 1.5e-06 M, kcat 5.2e+04 ± 0.14 s^-1, concentration(Sulfate) 0.067 M
  reverse direction; tissue leaf; inhibited by Sulfate; rate law Noncompetitive inhibition; pH 6.5, 25 °C; concentration(unknown compound) 1.8e-07 M, concentration(Sulfate) 0.1 M, Ki(Sulfate) 0.08 ± 0.015 M, Km(Dihydrogen carbonate) 0.0079 ± 0.0009 M, kcat 6.8e+04 ± 4000 s^-1
  reverse direction; tissue leaf; inhibited by Sulfate; rate law Uncompetitive inhibition; pH 9.5, 25 °C; kcat 1.15e+05 ± 4000 s^-1, concentration(unknown compound) 1.8e-07 M, Ki(Sulfate) 0.22 ± 0.015 M, Km(Dihydrogen carbonate) 0.0055 ± 0.0004 M, concentration(Sulfate) 0.1 M
  reverse direction; tissue leaf; inhibited by Sulfate; rate law Inhibition; pH 7, 25 °C; concentration(Sulfate) 0.067 M, kcat 3.4e+04 ± 1200 s^-1, concentration(unknown compound) 1.8e-07 M

Reaction: Dihydrogen carbonate <-> H2O + CO2 (SABIO-RK)